Mitochondrial respiratory chain complex II, testis-specific variant
Organism: Drosophila melanogaster
Complex Portal accession: CPX-8627
Also called: Respiratory chain complex II; Succinate dehydrogenase complex

Key role in aerobic respiration, in which mitochondrial enzymes accept electrons from electron carriers reduced in glycolysis and the tricarboxylic acid cycle. Catalyzes the oxidation of succinate to fumarate as part of tricarboxylic acid cycle and and transfers the electrons to coenzyme Q of the respiratory chain to form ubiquinol. Under most conditions the electrons are used to reduce oxygen, allowing ATP synthesis. SDHA and SDHB form the catalytic dimer that is anchored to the matrix surface of the mitochondrial inner membrane by SDHC and SDHD, integral membrane proteins of the membrane dimer. Electrons flow from succinate to the FAD, and sequentially through the [2Fe:2S], the [4Fe:4S], and the [3Fe:4S] clusters. From there, electrons enter the membrane dimer which contains a b-type heme and the active site for ubiquinone reduction.

Gene Ontology: respiratory chain complex II (succinate dehydrogenase) (GO:0045273); mitochondrial inner membrane (GO:0005743); mitochondrial electron transport, succinate to ubiquinone (GO:0006121); proton motive force-driven mitochondrial ATP synthesis (GO:0042776); succinate dehydrogenase (ubiquinone) activity (GO:0008177)

Components:
di-mu-sulfido-diiron (CHEBI:190135)
tri-mu-sulfido-mu3-sulfido-triiron (CHEBI:21137)
tetra-mu3-sulfido-tetrairon (CHEBI:49883)
FAD(3-) (CHEBI:57692)
SdhAL (UniProt Q8SX97)
SdhD (Succinate dehydrogenase [ubiquinone] cytochrome b small subunit, mitochondrial, UniProt Q9VCI5)
SdhCL (UniProt Q9VGT9)
SdhBL (UniProt Q9VWN3)

EC: 1.3.5.1
Rhea reactions: RHEA:40523
Evidence: biological system reconstruction evidence based on inference from background scientific knowledge used in manual assertion (ECO:0005547)
References: PMID 30249207, PMID 37823874